Pathway figure: A scheme for the inhibitory effect of APV on HG-induced vascular inflammation
Paper: Prunella vulgaris Suppresses HG-Induced Vascular Inflammation via Nrf2/HO-1/eNOS Activation. Sun Mi Hwang, et al. Int J Mol Sci. 2012;13(1):1258-1268. PMC3269750, F6
Possible Homo sapiens genes, matched automatically to the figure's text: HMOX1, AKT1, AKT2, AKT3, GABPA, NFE2L2, NOS3, ENO4

Caption: A scheme for the inhibitory effect of APV on HG-induced vascular inflammation. This simplified scheme depicts HG induced MMPs and cellular adhesion molecules. ROS/NF-κB signaling is a cellular event involved in development of vascular inflammation. On the other hand, APV induces Akt phosphorylation, it activates Nrf2 or eNOS/NO, and finally activates HO-1. Nrf2 also activates eNOS/NO signaling pathway.
